Target: ZIC2
Organism: Homo sapiens
Identifier: O95409
Protein name: Zinc finger protein ZIC 2

Regulation collected from pathway and interaction resources:
- RNF180 (E3 ubiquitin-protein ligase RNF180) inhibits ZIC2 [SIGNOR, SPIKE; PMID 18363970]
- FOXP3 (Forkhead box protein P3) regulates transcription of ZIC2 [HTRIdb; PMID 20554955]
- hsa-miR-129 targets the mRNA of ZIC2 [miRTarBase; PMID 37294527]
- hsa-miR-873-3p targets the mRNA of ZIC2 [miRTarBase; PMID 32555352]
- Binding partners, no direction known: GLI1 [HPRD, SPIKE, Wang; PMID 11238441]; GLI2 [HPRD, SPIKE, Wang; PMID 11238441]; GLI3 [HPRD, SPIKE, Wang; PMID 11238441]

Intercellular roles and location: intracellular